# Solute carrier family 35 (CMP-sialic acid transporter), member A1 (gene SLC35A1, UniProt Q3SZP1, BMDBP02045)

Organism: Bos taurus
Type: enzyme
General function: Involved in nucleotide-sugar transmembrane transporter

## Associated metabolites
Sucrose